Benzo(a)pyrene
Chironomus tentans, Comparative Toxicogenomics Database, MeSH D001564

Benzo(a)pyrene results in increased expression of mRNA:
- HSC70, HSP70 (PMID 16624371)

Benzo(a)pyrene results in decreased expression of mRNA:
- HBB (PMID 16624371)
